Reaction: H(+) (MNXM1) + ATP (MNXM3) + Phosphatidylinositol phosphate (MNXM727357) = ADP (MNXM40333) + 1-Phosphatidyl-D-myo-inositol 4,5-bisphosphate (MNXM732417)
Mass and charge balanced.
Compounds:
- H(+) (MNXM1; mnx:PROTON), H, charge 1, SMILES [H+]
- ATP (MNXM3; chebi:30616), C10H12N5O13P3, charge -4, SMILES NC1=NC=NC2=C1N=CN2[C@@H]1O[C@H](COP(=O)([O-])OP(=O)([O-])OP(=O)([O-])[O-])[C@@H](O)[C@H]1O
- Phosphatidylinositol phosphate (MNXM727357; keggC:C04021), C11H18O16P2*2, charge 0, SMILES [*]C(=O)OCC(COP(=O)(O)OC1C(O)C(O)C(OP(=O)(O)O)C(O)C1O)OC([*])=O
- ADP (MNXM40333; chebi:456216), C10H12N5O10P2, charge -3, SMILES NC1=NC=NC2=C1N=CN2[C@@H]1O[C@H](COP(=O)([O-])OP(=O)([O-])[O-])[C@@H](O)[C@H]1O
- 1-Phosphatidyl-D-myo-inositol 4,5-bisphosphate (MNXM732417; sabiorkM:7456), C11H19O19P3*2, charge 0, SMILES [*]C(=O)OCC(COP(=O)(O)OC1C(O)C(O)C(OP(=O)(O)O)C(OP(=O)(O)O)C1O)OC([*])=O

The same reaction in each source database:
- SABIO-RK: ATP + 1-Phosphatidyl-1D-myo-inositol 4-phosphate = ADP + 1-Phosphatidyl-D-myo-inositol 4,5-bisphosphate
- SABIO-RK: ATP + 1-Phosphatidyl-1D-myo-inositol 4-phosphate = ADP + 1-Phosphatidyl-1D-myo-inositol 3,4-bisphosphate

Names: 1-phosphatidylinositol-5-phosphate 4-kinase; phosphatidylinositol-4-phosphate 3-kinase; 1-phosphatidylinositol-4-phosphate 5-kinase
EC numbers: 2.7.1.149 (1-phosphatidylinositol-5-phosphate 4-kinase); 2.7.1.154 (phosphatidylinositol-4-phosphate 3-kinase); 2.7.1.68 (1-phosphatidylinositol-4-phosphate 5-kinase)
Source identifiers: SABIO-RK 3263, SABIO-RK 5386
MetaNetX MNXR146060
